Organism: Pseudomonas aeruginosa PAO1
Source: PAMDB

Proteins:
3-deoxy-D-manno-octulosonic-acid transferase (waaA, PA4988)

Metabolites:
Hydrogen ion; CMP; CMP-3-deoxy-α-D-manno-octulosonate; (2-N,3-O-bis(3-Hydroxytetradecanoyl)-4-O-phosphono-beta-D-glucosaminyl)-(1->6)-(2-N,3-O-bis(3-hydroxytetradecanoyl)-beta-D-glucosaminyl phosphate); α-Kdo-(2→6)-lipid IVA; α-Kdo-(2->4)-α-Kdo-(2->6)-lipid IVA

Pathway: Kdo transfer to lipid IV A (KDOSYN-PWY)